Transport, extracellular in an organism that the file does not name
Subsystem of Published model iPP668, a genome-scale metabolic model of an organism that the file does not name. It holds 112 reactions.
The model file names no subsystems; reactions are grouped by the subsystem or pathway that their identifiers have in BiGG, VMH, KEGG or MetaCyc, so a group may be only a fragment of its pathway.

1. 2 Methylbutanal transport  extracellular
   2mbald [cytoplasm] <=> 2mbald [extracellular]

2. 2 methyl 1 butanol transport  extracellular
   2mbtoh [cytoplasm] <=> 2mbtoh [extracellular]

3. 2 methylpropanal transport  extracellular
   2mppal [cytoplasm] <=> 2mppal [extracellular]

4. 2 phenylethanol reversible transport
   2phetoh [extracellular] <=> 2phetoh [cytoplasm]

5. 2 Isopropylmalate transport  diffusion
   3c3hmp [cytoplasm] <=> 3c3hmp [extracellular]

6. 3 methylbutanal transport  extracellular
   3mbald [cytoplasm] <=> 3mbald [extracellular]

7. 3mop reversible trasport
   3mop [extracellular] <=> 3mop [cytoplasm]

8. 5 Aminolevulinate transport in via proton symport
   5aop [extracellular] + h [extracellular] => 5aop [cytoplasm] + h [cytoplasm]

9. L arabinitol transport via passive diffusion
   abt [extracellular] <=> abt [cytoplasm]

10. 4 aminobutyrate reversible transport in via proton symport
   4abut [extracellular] + h [extracellular] <=> 4abut [cytoplasm] + h [cytoplasm]

11. Acetaldehyde reversible transport
   acald [extracellular] <=> acald [cytoplasm]

12. Acetate reversible transport via proton symport
   ac [extracellular] + h [extracellular] <=> ac [cytoplasm] + h [cytoplasm]

13. Acetate transporter
   ac [extracellular] <=> ac [cytoplasm]

14. Adenine transport in via proton symport
   ade [extracellular] + h [extracellular] => ade [cytoplasm] + h [cytoplasm]

15. L alanine reversible transport via proton symport
   ala-L [extracellular] + h [extracellular] <=> ala-L [cytoplasm] + h [cytoplasm]

16. Allantoin irreversible uniport
   alltn [extracellular] => alltn [cytoplasm]

17. Allantoate irreversible uniport
   alltt [extracellular] => alltt [cytoplasm]

18. S adenosyl L methionine transport in via proton symport
   amet [extracellular] + h [extracellular] => amet [cytoplasm] + h [cytoplasm]

19. L arganine reversible transport via proton symport
   arg-L [extracellular] + h [extracellular] <=> arg-L [cytoplasm] + h [cytoplasm]

20. ATPase  cytosolic, EC 3.6.1.15, 3.6.1.3, 3.6.1.5
   atp [cytoplasm] + h2o [cytoplasm] => adp [cytoplasm] + h [extracellular] + pi [cytoplasm]

21. Biotin uptake
   btn [extracellular] + h [extracellular] => btn [cytoplasm] + h [cytoplasm]

22. Choline transport via proton symport
   chol [extracellular] + h [extracellular] => chol [cytoplasm] + h [cytoplasm]

23. Citrate reversible transport via symport
   cit [extracellular] + h [extracellular] <=> cit [cytoplasm] + h [cytoplasm]

24. CO2 transporter via diffusion
   co2 [extracellular] <=> co2 [cytoplasm]

25. L carnitine reversible transport
   crn [extracellular] <=> crn [cytoplasm]

26. L cysteine reversible transport via proton symport
   cys-L [extracellular] + h [extracellular] <=> cys-L [cytoplasm] + h [cytoplasm]

27. Deoxyadenosine transport in via proton symport
   dad-2 [extracellular] + h [extracellular] => dad-2 [cytoplasm] + h [cytoplasm]

28. Deoxycytidine transport in via proton symport
   dcyt [extracellular] + h [extracellular] => dcyt [cytoplasm] + h [cytoplasm]

29. Deoxyguanosine transport in via proton symport
   dgsn [extracellular] + h [extracellular] => dgsn [cytoplasm] + h [cytoplasm]

30. Deoxyinosine transport in via proton symport
   din [extracellular] + h [extracellular] => din [cytoplasm] + h [cytoplasm]

31. DTTP reversible uniport
   dttp [extracellular] <=> dttp [cytoplasm]

32. Deoxyuridine transport in via proton symport
   duri [extracellular] + h [extracellular] => duri [cytoplasm] + h [cytoplasm]

33. Episterol reversible transport
   epist [extracellular] <=> epist [cytoplasm]

34. Ergosterol reversible transport
   ergst [extracellular] <=> ergst [cytoplasm]

35. Ethanolamine transport via diffusion  extracellular
   etha [extracellular] <=> etha [cytoplasm]

36. Ethanol reversible transport
   etoh [extracellular] <=> etoh [cytoplasm]

37. Iron  II  transport
   fe2 [extracellular] => fe2 [cytoplasm]

38. Fecosterol reversible transport
   fecost [extracellular] <=> fecost [cytoplasm]

39. Formate transport via diffusion
   for [extracellular] <=> for [cytoplasm]

40. D fructose transport in via proton symport
   fru [extracellular] + h [extracellular] => fru [cytoplasm] + h [cytoplasm]

41. Glycero 3 phosphocholine transport  extracellular to cytosol
   g3pc [extracellular] <=> g3pc [cytoplasm]

42. Glycero 3 phospho 1 inositol transport  extracellular to cytosol
   g3pi [extracellular] <=> g3pi [cytoplasm]

43. D glucosamine 6 phosphate reversible uniport
   gam6p [extracellular] <=> gam6p [cytoplasm]

44. Glycoaldehydye reversible transport
   gcald [extracellular] <=> gcald [cytoplasm]

45. Glucose transport  uniport
   glc-D [extracellular] => glc-D [cytoplasm]

46. L glutamine reversible transport via proton symport
   gln-L [extracellular] + h [extracellular] <=> gln-L [cytoplasm] + h [cytoplasm]

47. Glyoxylate transport
   glx [cytoplasm] <=> glx [extracellular]

48. Glycine reversible transport via proton symport
   gly [extracellular] + h [extracellular] <=> gly [cytoplasm] + h [cytoplasm]

49. Guanosine transport in via proton symport
   gsn [extracellular] + h [extracellular] => gsn [cytoplasm] + h [cytoplasm]

50. Oxidized glutathione irreversible uniport
   gthox [extracellular] => gthox [cytoplasm]

51. Glutathione transport
   gthrd [extracellular] => gthrd [cytoplasm]

52. Guanine reversible transport via proton symport
   gua [extracellular] + h [extracellular] <=> gua [cytoplasm] + h [cytoplasm]

53. H2O transport via diffusion
   h2o [extracellular] <=> h2o [cytoplasm]

54. Hexadecanoate  n C160  transport in via uniport
   hdca [extracellular] => hdca [cytoplasm]

55. Hexadecenoate  n C161  transport in via uniport
   hdcea [extracellular] => hdcea [cytoplasm]

56. Hypoxanthine reversible transport via proton symport
   h [extracellular] + hxan [extracellular] <=> h [cytoplasm] + hxan [cytoplasm]

57. Isoamyl alcohol transport  extracellular
   iamoh [cytoplasm] <=> iamoh [extracellular]

58. Isobutyl alcohol transport  extracellular
   ibutoh [cytoplasm] <=> ibutoh [extracellular]

59. Tryptophol transport  extracellular
   ind3eth [cytoplasm] <=> ind3eth [extracellular]

60. Lanosterol reversible transport
   lanost [extracellular] <=> lanost [cytoplasm]

61. L lysine reversible transport via proton symport
   h [extracellular] + lys-L [extracellular] <=> h [cytoplasm] + lys-L [cytoplasm]

62. Maltose transport in via proton symport
   h [extracellular] + malt [extracellular] => h [cytoplasm] + malt [cytoplasm]

63. D mannose transport in via proton symport
   h [extracellular] + man [extracellular] => h [cytoplasm] + man [cytoplasm]

64. L methionine reversible transport via proton symport
   h [extracellular] + met-L [extracellular] <=> h [cytoplasm] + met-L [cytoplasm]

65. S methylmethionine permease
   h [extracellular] + mmet [extracellular] => h [cytoplasm] + mmet [cytoplasm]

66. Nicotinic acid transport
   nac [extracellular] <=> nac [cytoplasm]

67. NADP transporter
   nadp [cytoplasm] <=> nadp [extracellular]

68. Sodium proton antiporter  HNA is 11
   h [extracellular] + na1 [cytoplasm] <=> h [cytoplasm] + na1 [extracellular]

69. N N bisformyl dityrosine transport  extracellular
   Nbfortyr [cytoplasm] => Nbfortyr [extracellular]

70. Ammonia reversible transport
   nh4 [extracellular] <=> nh4 [cytoplasm]

71. Ammonia transport  efflux  cytosol to extracellular
   nh4 [cytoplasm] => nh4 [extracellular]

72. Nmntp
   h [extracellular] + nmn [extracellular] => h [cytoplasm] + nmn [cytoplasm]

73. O2 transport  diffusion
   o2 [extracellular] <=> o2 [cytoplasm]

74. Oxaloacetate transport, EC 5.3.2.2
   oaa [cytoplasm] <=> oaa [extracellular]

75. Octadecanoate  n C180  transport in via uniport
   ocdca [extracellular] => ocdca [cytoplasm]

76. Octadecenoate  n C181  transport in via uniport
   ocdcea [extracellular] => ocdcea [cytoplasm]

77. Octadecynoate  n C182  transport in via uniport
   ocdcya [extracellular] => ocdcya [cytoplasm]

78. Orntithine reversible transport in via proton symport
   h [extracellular] + orn [extracellular] <=> h [cytoplasm] + orn [cytoplasm]

79. Phenylacetaldehyde transport  extracellular
   pacald [cytoplasm] <=> pacald [extracellular]

80. PAP reversible uniport
   pap [extracellular] <=> pap [cytoplasm]

81. Phosphate reversible transport via symport
   h [extracellular] + pi [extracellular] <=> h [cytoplasm] + pi [cytoplasm]

82. Pantothenate reversible transport via proton symport
   h [extracellular] + pnto-R [extracellular] <=> h [cytoplasm] + pnto-R [cytoplasm]

83. L proline reversible transport via proton symport
   h [extracellular] + pro-L [extracellular] <=> h [cytoplasm] + pro-L [cytoplasm]

84. Ribose transport in via proton symporter
   h [extracellular] + rib-D [extracellular] => h [cytoplasm] + rib-D [cytoplasm]

85. D sorbitol transport via passive diffusion
   sbt-D [extracellular] <=> sbt-D [cytoplasm]

86. L sorbitol transport via passive diffusion
   sbt-L [extracellular] <=> sbt-L [cytoplasm]

87. Sulfite transport  efflux  cytosol to extracellular
   so3 [cytoplasm] => so3 [extracellular]

88. Sulfate irreversible uniport
   so4 [extracellular] => so4 [cytoplasm]

89. Spermine transport via proton antiport irreversible
   h [cytoplasm] + sprm [extracellular] => h [extracellular] + sprm [cytoplasm]

90. L sorbose reversible transport
   srb-L [extracellular] <=> srb-L [cytoplasm]

91. Succinate transport via proton symport
   h [extracellular] + succ [extracellular] <=> h [cytoplasm] + succ [cytoplasm]

92. Thiamine transport in via proton symport
   h [extracellular] + thm [extracellular] => h [cytoplasm] + thm [cytoplasm]

93. Thymine reversible transport via proton antiport
   h [extracellular] + thym [cytoplasm] <=> h [cytoplasm] + thym [extracellular]

94. Trehalose transport in via proton symporter
   h [extracellular] + tre [extracellular] => h [cytoplasm] + tre [cytoplasm]

95. Fatty acid transport
   ttdca [extracellular] <=> ttdca [cytoplasm]

96. Urea reversible transport via proton symport  2 H
   2 h [extracellular] + urea [extracellular] <=> 2 h [cytoplasm] + urea [cytoplasm]

97. Uridine transport in via proton symport
   h [extracellular] + uri [extracellular] => h [cytoplasm] + uri [cytoplasm]

98. Xanthine reversible transport
   xan [extracellular] <=> xan [cytoplasm]

99. Xanthosine transport in via proton symport
   h [extracellular] + xtsn [extracellular] => h [cytoplasm] + xtsn [cytoplasm]

100. D xylose reversible transport
   xyl-D [extracellular] <=> xyl-D [cytoplasm]

101. Xylitol transport via passive diffusion
   xylt [extracellular] <=> xylt [cytoplasm]

102. Zymosterol reversible transport
   zymst [extracellular] <=> zymst [cytoplasm]

103. Alpha ketoglutaratemalate transporter
   akg [cytoplasm] + mal-L [extracellular] <=> akg [extracellular] + mal-L [cytoplasm]

104. 2 oxoglutarate reversible transport via symport
   akg [extracellular] + h [extracellular] <=> akg [cytoplasm] + h [cytoplasm]

105. Glycerol transport via channel
   glyc [cytoplasm] <=> glyc [extracellular]

106. Glycerol transport via symport
   glyc [extracellular] + h [extracellular] => glyc [cytoplasm] + h [cytoplasm]

107. Putrescine transport in via proton antiport  irreversible
   h [cytoplasm] + ptrc [extracellular] => h [extracellular] + ptrc [cytoplasm]

108. Putrescine excretion  cytosol to extracellular
   ptrc [cytoplasm] => ptrc [extracellular]

109. Pyruvate exchange  diffusion
   pyr [cytoplasm] => pyr [extracellular]

110. Pyruvate transport in via proton symport
   h [extracellular] + pyr [extracellular] => h [cytoplasm] + pyr [cytoplasm]

111. Spermidine transport in via proton antiport
   h [cytoplasm] + spmd [extracellular] => h [extracellular] + spmd [cytoplasm]

112. Spermidine excretion  cytosol to extracellular
   spmd [cytoplasm] => spmd [extracellular]